A drug

Properties
- Formula: (C10H15NO)2. H2SO4
- Exact mass: 428.1981
- Mol weight: 428.54

Efficacy
- Antihypotensive, Sympathomimetic

Name of this drug: Pholedrine sulfate
KEGG drug D08371

Cross-references
- CAS: 6114-26-7
- PubChem: 96025057
- LigandBox: D08371
- NIKKAJI: J231.512B
